EC 3.4.21.26, prolyl oligopeptidase (SABIO-RK enzyme)
Other names: post-proline cleaving enzyme; proline-specific endopeptidase; post-proline endopeptidase; proline endopeptidase; endoprolylpeptidase; prolyl endopeptidase
Class: Hydrolases > Acting on peptide bonds (peptide hydrolases) > Serine endopeptidases

Reactions measured:
- H2O + Z-Gly-Pro-AMC <-> Z-Gly-Pro + 7-Amino-4-methylcoumarin
- H2O + Ala-Pro-7-amido-4-trifluoromethylcoumarin <-> Ala-Pro + 7-Amino-4-trifluoromethylcoumarin
- H2O + Lys-Pro-7-Amino-4-trifluoromethylcoumarin <-> Lys-Pro + 7-Amino-4-trifluoromethylcoumarin
- H2O + Gly-Pro-7-Amino-4-trifluoromethylcoumarin <-> Gly-Pro + 7-Amino-4-trifluoromethylcoumarin